Causal activity model. Organism: Homo sapiens.

1. receptor ligand activity, enabled by SELPLG [PMID 7505206]
   occurs in: plasma membrane (part of leukocyte) [PMID 21696602]
   part of: leukocyte tethering or rolling [PMID 25425738]
   directly positively regulates (+) step 2 (SELP signaling receptor activity) [PMID 7505206]
2. signaling receptor activity, enabled by SELP [PMID 7505206]
   occurs in: plasma membrane (part of endothelial cell) [PMID 28011641]
   part of: leukocyte tethering or rolling [PMID 28011641]

Gene products: SELP, SELPLG

Model: SELP/SELPLG pair leading to leukocyte rolling (Human)